(4Z,7Z,10Z,13Z,16Z)-docosa-4,7,10,13,16-pentaenoate biosynthesis II (4-desaturase) (MetaCyc pathway)

5 reactions in ModelSEED biochemistry, ordered through shared intermediates.

1. H+ + Malonyl-CoA + Arachidonyl-CoA <=> CoA + CO2 + (7Z,10Z,13Z,16Z)-3-oxodocosa-7,10,13,16-tetraenoyl-CoA
  unnamed reaction, rxn45443
2. NADP + (3R)-hydroxyadrenoyl-CoA <=> NADPH + H+ + (7Z,10Z,13Z,16Z)-3-oxodocosa-7,10,13,16-tetraenoyl-CoA
  unnamed reaction, rxn47687; dG'0 6.4 +/- 0.3 kcal/mol (eQuilibrator)
3. (3R)-hydroxyadrenoyl-CoA <=> H2O + (2E,7Z,10Z,13Z,16Z)-docosa-2,7,10,13,16-pentaenoyl-CoA
  unnamed reaction, rxn45872; dG'0 0.6 +/- 0.4 kcal/mol (eQuilibrator)
4. NADPH + H+ + (2E,7Z,10Z,13Z,16Z)-docosa-2,7,10,13,16-pentaenoyl-CoA => NADP + (7Z,10Z,13Z,16Z)-Docosatetraenoyl-CoA
  unnamed reaction, rxn41107; EC 1.3.1.93; dG'0 -15.5 +/- 0.4 kcal/mol (eQuilibrator)
5. O2 + 2 H+ + (7Z,10Z,13Z,16Z)-Docosatetraenoyl-CoA + 2 FERROCYTOCHROME-B5 <=> 2 H2O + (4Z,7Z,10Z,13Z,16Z)-Docosapentaenoyl-CoA + 2 FERRICYTOCHROME-B5
  unnamed reaction, rxn40842

Classes: Polyunsaturated Fatty Acid Biosynthesis; Unsaturated Fatty Acid Biosynthesis; Fatty Acid Biosynthesis; Fatty Acid and Lipid Biosynthesis